Pathway figure: Toll-Like Receptor 2-Mediated Intestinal Injury and Enteric Tumor Necrosis Factor Receptor I Contribute to Liver Fibrosis in Mice
Paper: Toll-Like Receptor 2-Mediated Intestinal Injury and Enteric Tumor Necrosis Factor Receptor I Contribute to Liver Fibrosis in Mice. Phillipp Hartmann, et al. Gastroenterology. ;143(5):1330-1340.e1. PMC3482543, F7
Automatic matches of the figure's words to Homo sapiens gene names (unchecked): RHOA, TLR4, TNF, TLR2
Automatic matches of the figure's words to Mus musculus gene names (unchecked): Rhoa, Tnf, Tlr2

Caption: Following cholestatic liver injury, TLR2+ monocytes of the intestinal lamina propria are activated and produce TNFα. TNFα binds to TNFRI on enterocytes to activate the RhoA/MLC pathway resulting in disruption of tight junctions. Bacteria and bacterial products such as LPS cross the mucosal barrier to reach the liver via the portal circulation. LPS binds to TLR4 on hepatic stellate cells (HSC) and causes liver fibrosis.
